# Cholesterol + Oxygen + 2 Reduced adrenal ferredoxin + 2 H+ <=> 22(R)-Hydroxycholesterol + H2O + 2 Oxidized adrenal ferredoxin
KEGG reaction R02723

## Equation
Cholesterol + Oxygen + 2 Reduced adrenal ferredoxin + 2 H+ <=> 22(R)-Hydroxycholesterol + H2O + 2 Oxidized adrenal ferredoxin

## Compounds
* H2O (C00001, H2O)
* Oxygen (C00007, O2)
* H+ (C00080, H)
* Cholesterol (C00187, C27H46O)
* Reduced adrenal ferredoxin (C00662)
* Oxidized adrenal ferredoxin (C00667)
* 22(R)-Hydroxycholesterol (C05502, C27H46O2)

## Substrate-product pairs
* Cholesterol / 22(R)-Hydroxycholesterol (RC00773)

## Pathways
* Steroid hormone biosynthesis (map00140)
* Metabolic pathways (map01100)

## Modules
* Steroid hormone biosynthesis, cholesterol => pregnenolone => progesterone (M00107)

## Enzymes
* cholesterol monooxygenase (side-chain-cleaving) (EC 1.14.15.6)

## Orthologs
* cholesterol monooxygenase (side-chain-cleaving) (CYP11A, K00498): human CYP11A1

## Comment
* the first step of three-step reaction (see R02724, R02723+R04855+R03933)

## Cross-references
* RHEA: 34338
